# Irdabisant
KEGG drug group DG01330

## Members
  D10128  Irdabisant (USAN)
  D10129  Irdabisant hydrochloride (USAN)
